MNXR151924: reaction in the MetaNetX namespace

Reaction: cis-Zeatin riboside monophosphate = cis-Prenyl-tRNA
Not balanced or not checked.
Compounds:
- cis-Zeatin riboside monophosphate (MNXM722804; chebi:80493), C15H22N5O8P, charge 0, SMILES C/C(=C/CNC1=C2N=CN([C@@H]3O[C@H](COP(=O)(O)O)[C@@H](O)[C@H]3O)C2=NC=N1)CO
- cis-Prenyl-tRNA (MNXM726713; chebi:80510), C25H38N5O20P3*2, charge 0, SMILES [*][C@@H]1O[C@H](COP(=O)(O)O[C@H]2[C@@H](O)[C@H](N3C=NC4=C(NC/C=C(/C)CO)N=CN=C43)O[C@@H]2COP(=O)(O)O[C@H]2[C@@H](O)[C@H]([*])O[C@@H]2COP(=O)(O)O)[C@@H](O)[C@H]1O

The same reaction in each source database:
- KEGG R08078: cis-Prenyl-tRNA <=> cis-Zeatin riboside monophosphate
